Main mechanisms of the organ-protective effects of A2AR agonists
Organ-Protective Effects and the Underlying Mechanism of Dexmedetomidine. Naren Bao, et al. Mediators Inflamm. 2020;2020:6136105. PMC7232715, F1

Main mechanisms of the organ-protective effects of α2AR agonists. α2ARs are classic inhibitory GPCRs (Gi). On the one hand, α2ARs directly inhibit the AC-cAMP-PKA pathway through Gαi proteins; on the other hand, the separation of the Gβγ subunit from Gαi activates the PI3K/Akt pathway and influences a series of downstream signaling including MEK/ERK, HGMB1/TLR4/NF-κB, and IKK/NF-κB. Incidentally, α2AR agonists may inhibit JAK/STAT pathways. But when under high concentrations of an agonist and high receptor expression, α2ARs may couple both physically and functionally to Gs, producing an opposite effect of inhibiting NF-κB.
